LAX1 (lymphocyte transmembrane adaptor 1)
Signalling relations curated in SPIKE. Organism: Homo sapiens.

- Upstream: SYK activates (+) LAX1 by phosphorylation [Zhu 2002, PMID 12359715]
- Upstream: LCK activates (+) LAX1 by phosphorylation [Zhu 2002, PMID 12359715]
- Upstream: ZAP70 activates (+) LAX1 by phosphorylation [Zhu 2002, PMID 12359715]
- Interacts with: GRAP2 [PMID 12359715]; GRB2 [PMID 12359715]